Transport of inorganic cations/anions and amino acids/oligopeptides (SBML model, repository LucaSforza/sbml2sim) (part 3 of 5)

Organism: Homo sapiens
Publication: PMID 19164095, PMID 16461757, PMID 12734757, PMID 12845533, PMID 12739168, PMID 12759754, PMID 17693766, PMID 18400693, PMID 18195086, PMID 18690016, PMID 16955105, PMID 17581921
Annotated as: Reactome R-HSA-425393, GO:0006811

Teleologically, one might argue that inorganic cation and anion transport would be evolutionarily among the oldest transport functions. Eight families comprise the group that transports exclusively inorganic cations and anions across membranes : SLC4 plays a pivotal role in mediating Na+ - and/or Cl- -dependent transport of basic anions [e.g. HCO3-, (CO3)2-] in various tissues and cell types (in addition to pH regulation, specific members of this family also contribute to vectorial trans-epithelial base transport in several organ systems including the kidney, pancreas, and eye) (Pushkin A and Kurtz I, 2006); SLC8 is a group of Na+/Ca2+ exchangers (SLC8A1 is involved in cardiac contractility) (Quednau BD et al, 2004); SLC24 is a group of Na+/Ca2+ or Na+/K+ exchangers (Altimimi HF and Schnetkamp PP, 2007); SLC9 comprises Na+/H+ exchanger proteins involved in the electroneutral exchange of sodium ion and protons (Orlowski J and Grinstein S, 2004); SLC12 functions as Na+, K+ and Cl- ion electroneutral symporters (Hebert SC et al, 2004); SLC26 is the trans-epithelial multifunctional anion (e.g. sulfate, oxalate, HCO-, Cl-) exchanger family, important in cartilage development, production of thyroid hormone, sound amplification in the cochlea etc (Sindic A et al, 2007; Dorwart MR et al, 2008; Ashmore J, 2008). SLC34 is an important Type II Na+/(HPO4)2- symporter (Forster IC et al, 2006; Virkki LV et al, 2007); SLC20 was originally identified as a viral receptor, and functions as a Type III Na+/(H2PO4)- symporter (Collins JF et al, 2004; Virkki LV et al, 2007). Eight SLC gene families are involved in the transport of amino acids and oligopeptides.

- SLC25A29 [mitochondrial inner membrane] [mitochondrial inner membrane]: symbol species_5216194; UniProt Q8N8R3 SLC25A29; Reactome R-HSA-5216194; Reactome R-MMU-5216194; Reactome R-RNO-5216194; Reactome R-CFA-5216194; Reactome R-BTA-5216194; Reactome R-DRE-5216194; Reactome R-XTR-5216194. Derived from a Reactome EntityWithAccessionedSequence. This is a protein
- SLC1A5 [plasma membrane] [plasma membrane]: symbol species_352376; UniProt Q15758 SLC1A5; Reactome R-HSA-352376; Reactome R-MMU-352376; Reactome R-RNO-352376; Reactome R-CFA-352376; Reactome R-BTA-352376; Reactome R-SSC-352376; Reactome R-DRE-352376. Derived from a Reactome EntityWithAccessionedSequence. This is a protein
- Na+ [early endosome lumen] [early endosome lumen]: symbol species_425971; CHEBI:29101; Reactome R-ALL-425971. Derived from a Reactome SimpleEntity. This is a small compound
- L-Glu [mitochondrial matrix] [mitochondrial matrix]: symbol species_113552; CHEBI:29985; Reactome R-ALL-113552. Derived from a Reactome SimpleEntity. This is a small compound
- H+ [late endosome lumen] [late endosome lumen]: symbol species_425999; CHEBI:15378; Reactome R-ALL-425999. Derived from a Reactome SimpleEntity. This is a small compound
- ligands of SLC6A12 (BGT-1) [extracellular region] [extracellular region]: symbol species_352007; Reactome R-ALL-352007; CHEBI:59888; CHEBI:48950; CHEBI:17750; CHEBI:16958. Derived from a Reactome DefinedSet. This is a list of alternative entities, any of which can perform the given function
- L-Glu [cytosol] [cytosol]: symbol species_29404; CHEBI:29985; Reactome R-ALL-29404. Derived from a Reactome SimpleEntity. This is a small compound
- LACT, PYR, NCA [extracellular region] [extracellular region]: symbol species_8876310; Reactome R-ALL-8876310; CHEBI:32544; CHEBI:15361; CHEBI:422. Derived from a Reactome DefinedSet. This is a list of alternative entities, any of which can perform the given function
- H+ [lysosomal lumen] [lysosomal lumen]: symbol species_428040; CHEBI:15378; Reactome R-ALL-428040. Derived from a Reactome SimpleEntity. This is a small compound
- L-Arg, L-Lys, L-Orn [cytosol] [cytosol]: symbol species_375781; Reactome R-ALL-375781; CHEBI:46911; CHEBI:32551; CHEBI:32682. Derived from a Reactome CandidateSet. A list of entities, one or more of which might perform the given function
- SLC38A5 [plasma membrane] [plasma membrane]: symbol species_352167; UniProt Q8WUX1 SLC38A5; Reactome R-HSA-352167; Reactome R-MMU-352167; Reactome R-RNO-352167; Reactome R-CFA-352167; Reactome R-BTA-352167; Reactome R-SSC-352167; Reactome R-DRE-352167. Derived from a Reactome EntityWithAccessionedSequence. This is a protein
- SLC12A4,5,6,7 [plasma membrane] [plasma membrane]: symbol species_426109; Reactome R-HSA-426109; UniProt Q9H2X9 SLC12A5; UniProt Q9Y666 SLC12A7; UniProt Q9UHW9 SLC12A6; UniProt Q9UP95 SLC12A4; Reactome R-MMU-426109; Reactome R-RNO-426109; Reactome R-CFA-426109. Derived from a Reactome DefinedSet. This is a list of alternative entities, any of which can perform the given function
- 2OG [mitochondrial matrix] [mitochondrial matrix]: symbol species_113594; CHEBI:16810; Reactome R-ALL-113594. Derived from a Reactome SimpleEntity. This is a small compound
- SLC1A4 [plasma membrane] [plasma membrane]: symbol species_352349; UniProt P43007 SLC1A4; Reactome R-HSA-352349; Reactome R-MMU-352349; Reactome R-RNO-352349; Reactome R-CFA-352349; Reactome R-BTA-352349; Reactome R-SSC-352349; Reactome R-DRE-352349. Derived from a Reactome EntityWithAccessionedSequence. This is a protein
- L-Pro [extracellular region] [extracellular region]: symbol species_352033; CHEBI:60039; Reactome R-ALL-352033. Derived from a Reactome SimpleEntity. This is a small compound
- L-Gln [extracellular region] [extracellular region]: symbol species_212615; CHEBI:58359; Reactome R-ALL-212615. Derived from a Reactome SimpleEntity. This is a small compound
- SLC7A9:SLC3A1 [plasma membrane] [plasma membrane]: symbol species_379438; Reactome R-HSA-379438; UniProt P82251 SLC7A9; UniProt Q07837 SLC3A1; Reactome R-MMU-379438; Reactome R-RNO-379438; Reactome R-CFA-379438; Reactome R-BTA-379438; Reactome R-SSC-379438. Derived from a Reactome Complex. Here is Reactomes nested structure for this complex: (P82251, Q07837). Reactome uses a nested structure for complexes, which cannot be fully represented in SBML Level 3 Version 1 core
- SLC17A1 [plasma membrane] [plasma membrane]: symbol species_433658; UniProt Q14916 SLC17A1; Reactome R-HSA-433658; Reactome R-MMU-433658; Reactome R-RNO-433658; Reactome R-CFA-433658; Reactome R-BTA-433658; Reactome R-SSC-433658; Reactome R-DME-433658. Derived from a Reactome EntityWithAccessionedSequence. This is a protein
- CIT [cytosol] [cytosol]: symbol species_76190; CHEBI:16947; Reactome R-ALL-76190. Derived from a Reactome SimpleEntity. This is a small compound
- SLC17A5 [lysosomal membrane] [lysosomal membrane]: symbol species_428624; UniProt Q9NRA2 SLC17A5; Reactome R-HSA-428624; Reactome R-MMU-428624; Reactome R-CFA-428624; Reactome R-BTA-428624; Reactome R-SSC-428624; Reactome R-DRE-428624; Reactome R-XTR-428624. Derived from a Reactome EntityWithAccessionedSequence. This is a protein
- ligands of SLC38A3 [extracellular region] [extracellular region]: symbol species_352186; Reactome R-ALL-352186; CHEBI:57595; CHEBI:58048; CHEBI:57972; CHEBI:58359. Derived from a Reactome DefinedSet. This is a list of alternative entities, any of which can perform the given function
- SLC25A1 [mitochondrial inner membrane] [mitochondrial inner membrane]: symbol species_9815678; Reactome R-HSA-9815678; UniProt P53007 SLC25A1; Reactome R-MMU-9815678; Reactome R-RNO-9815678; Reactome R-CFA-9815678; Reactome R-BTA-9815678; Reactome R-SSC-9815678; Reactome R-DRE-9815678. Derived from a Reactome CandidateSet. A list of entities, one or more of which might perform the given function
- SLC7A8:SLC3A2 heterodimer [plasma membrane] [plasma membrane]: symbol species_352162; Reactome R-HSA-352162; UniProt Q9UHI5 SLC7A8; UniProt P08195 SLC3A2; Reactome R-MMU-352162; Reactome R-RNO-352162; Reactome R-CFA-352162; Reactome R-BTA-352162; Reactome R-SSC-352162. Derived from a Reactome Complex. Here is Reactomes nested structure for this complex: (Q9UHI5, P08195). Reactome uses a nested structure for complexes, which cannot be fully represented in SBML Level 3 Version 1 core
- SLC25A29 substrates [mitochondrial matrix] [mitochondrial matrix]: symbol species_8959775; Reactome R-ALL-8959775; CHEBI:46911; CHEBI:57595; CHEBI:32551; CHEBI:27747; CHEBI:32682; CHEBI:28229. Derived from a Reactome DefinedSet. This is a list of alternative entities, any of which can perform the given function

Reactions
1. SLC36A2 cotransports Gly, L-Pro with H+ from extracellular region to cytosol: Gly, L-Pro [extracellular region] [extracellular region] + H+ [extracellular region] [extracellular region] => H+ [cytosol] [cytosol] + Gly, L-Pro [cytosol] [cytosol]
   catalyst: SLC36A2 [plasma membrane] [plasma membrane]
   Reactome R-HSA-375405, GO:0015171, PMID 12809675
   SLC36A2 (PAT2), associated with the plasma membrane, has been shown in a limited set of tests in vitro to mediate the uptake of glycine and proline coupled to the uptake of a proton (Boll et al. 2003). PAT2 is most abundantly expressed in kidney and muscle.
2. Type I Na+-coupled phosphate co-transport: Pi [extracellular region] [extracellular region] + Na+ [extracellular region] [extracellular region] => Na+ [cytosol] [cytosol] + Pi [cytosol] [cytosol]
   catalyst: SLC17A1 [plasma membrane] [plasma membrane]
   Reactome R-HSA-428609, GO:0005436, PMID 8288239
   Four SLC17 genes are thought to encode type I Na+-dependent phosphate co-transporters in humans. SLC17A1 (NPT1) encodes Na+-dependent phosphate co-transporter 1 (Na/Pi-4). It is abundant in human kidney cortex, liver and brain and is important for the resorption of phosphate by the kidney. It does this by actively transporting phosphate into cells via Na+ cotransport in the renal brush border membrane (Chong SS et al, 1993).Three close relatives of NPT1 have been identified through genomic analysis and designated NPT3 (SLC17A2), NPT4 (SLC17A3) and a putative small intestine sodium-dependent phosphate co-transporter (SLC17A4). None of these three proteins have been functionally characterized yet.
3. Na+/H+ exchanger transport (at cell membrane): H+ [cytosol] [cytosol] + Na+ [extracellular region] [extracellular region] => Na+ [cytosol] [cytosol] + H+ [extracellular region] [extracellular region]
   catalyst: SLC9A1-5 [plasma membrane] [plasma membrane]
   Reactome R-HSA-425994, GO:0015385, PMID 2536298, PMID 10444453, PMID 7631746, PMID 9933641
   NHE1 (SLC9A1) is present in most cells and is the most extensively characterized member of this family (Sardet C et al, 1989). NHE2-4 (SLC9A2-4) (Malakooti J et al, 1999; Brant SR et al, 1995) are expressed mainly in the kidney and GI tract. NHE5 (SLC9A5) (Baird NR et al, 1999) is highly expressed in neuronal-enriched areas of the CNS.
4. CTNS cotransports CySS-, H+ from lysosomal lumen to cytosol: H+ [lysosomal lumen] [lysosomal lumen] + CySS- [lysosomal lumen] [lysosomal lumen] => H+ [cytosol] [cytosol] + CySS- [cytosol] [cytosol]
   catalyst: CTNS [lysosomal membrane] [lysosomal membrane]
   Reactome R-HSA-5340130, GO:0015184, PMID 9537412, PMID 10571941, PMID 27102039, PMID 22649030
   Cystinosin (CTNS) is an integral lysosomal membrane protein which can transport L-cystine (CySS-, the oxidative product of two cysteine molecules linked via a disulfide bond) together with H+ out of lysosomes. CySS- is a component of hair, skin and nails. Defects in CTNS cause cystinosis, lysosomal storage-type diseases due to defective transport of CySS- across the lysosomal membrane (Town et al. 1998, Anikster et al. 1999; review Elmonem et al. 2016). Patients with cystinosis frequently exhibit blond hair and a fair complexion, suggesting an involvement in melanogenesis. Chiaverini et al. show CTNS is also localised to melanosomes. CTNS silencing led to a 75% reduction of melanin synthesis, caused by a degradation of tyrosinase (the enzyme responsible for melanin biosynthesis), thereby i
5. SLC20A1,2 cotransport Pi, Na+ from extracellular region to cytosol: Pi [extracellular region] [extracellular region] + 2 Na+ [extracellular region] [extracellular region] => 2 Na+ [cytosol] [cytosol] + Pi [cytosol] [cytosol]
   catalyst: Type III Na+/Pi cotransporters [plasma membrane] [plasma membrane]
   Reactome R-HSA-427605, GO:0005436, PMID 2078500, PMID 8302848, PMID 10516278
   There are two transporters of this type; The genes SLC20A1 and SLC20A2 encode for phosphate transporters 1 and 2 (PiT1 and PiT2 respectively). They both have a broad tissue distribution and may play a general housekeeping role in phosphate transport such as absorbing phosphate from interstitial fluid and in extracellular matrix and cartilage calcification as well as in vascular calcification. These proteins were originally described as retroviral receptors for the gibbin ape leukemia virus receptor 1 (GLVR1, now called PiT1) (O'Hara et al. 1990) and GLVR2 (now called PiT2) (van Zeijl et al.1994). However, they were found to possess Na+-coupled phosphate cotransporter function (Fernandes et al. 1999). The transport is electrogenic with a stoichiometry of 2:1 (Na+:Pi).
6. SLC38A2 (ATA2)-mediated uptake of neutral amino acids: ligands of SLC38A2 [extracellular region] [extracellular region] + Na+ [extracellular region] [extracellular region] => Na+ [cytosol] [cytosol] + ligands of SLC38A2 [cytosol] [cytosol]
   catalyst: SLC38A2 [plasma membrane] [plasma membrane]
   Reactome R-HSA-352108, GO:0015171, PMID 10930503
   SLC38A2 (ATA2), associated with the plasma membrane, mediates the uptake of neutral amino acids, especially alanine, asparagine, glutamine, glycine, leucine, methionine, proline, and threonine in a sodium ion-dependent transport process. Northern blotting experiments indicate gene expression in placenta and heart, and at lower levels in other tissues including brain, lung, skeletal muscle, spleen, stomach, testis, kidney, and intestine (Hatanaka et al. 2000).
7. SLC36A1-mediated uptake of glycine, proline, and alanine: H+ [extracellular region] [extracellular region] + ligands of SLC36A1 [extracellular region] [extracellular region] => H+ [cytosol] [cytosol] + ligands of SLC36A1 [cytosol] [cytosol]
   catalyst: SLC36A1 [plasma membrane] [plasma membrane]
   Reactome R-HSA-375417, GO:0015171, PMID 12527723
   SLC36A1 (PAT1), associated with the plasma membrane, mediates the uptake of glycine, alanine, and proline coupled to the uptake of a proton. Northern blotting experiments indicate gene expression principally in the intestine (Chen et al. 2003).
8. SLC6A6-mediated uptake of taurine and beta-alanine: Cl- [extracellular region] [extracellular region] + ligands of SLC6A6 [extracellular region] [extracellular region] + 2 Na+ [extracellular region] [extracellular region] => Cl- [cytosol] [cytosol] + 2 Na+ [cytosol] [cytosol] + ligands of SLC6A6 [cytosol] [cytosol]
   catalyst: SLC6A6 [plasma membrane] [plasma membrane]
   Reactome R-HSA-351987, GO:0015171, PMID 8010975
   The plasma membrane transport protein SLC6A6 mediates the uptake of taurine and beta-alanine. Together with each amino acid molecule, 2 sodium ions and 1 chloride ion are taken up. SLC6A6 is widely expressed in the body (Ramamoorthy et al. 1994).
9. SLC7A3 (CAT-3)-mediated uptake of cationic amino acids: L-Arg, L-Lys, L-Orn [extracellular region] [extracellular region] => L-Arg, L-Lys, L-Orn [cytosol] [cytosol]
   catalyst: SLC7A3 [plasma membrane] [plasma membrane]
   Reactome R-HSA-375770, GO:0015171, PMID 11591158
   SLC7A3 mediates the uptake of cationic amino acids across the plasma membranes of non-epithelial cells (Vekony et al. 2001).
10. SLC12A1,2 cotransports Na+, K+, 2Cl- from extracellular region to cytosol: 2 Cl- [extracellular region] [extracellular region] + K+ [extracellular region] [extracellular region] + Na+ [extracellular region] [extracellular region] => 2 Cl- [cytosol] [cytosol] + Na+ [cytosol] [cytosol] + K+ [cytosol] [cytosol]
   catalyst: SLC12A1,2 [plasma membrane] [plasma membrane]
   Reactome R-HSA-426086, GO:0008511, PMID 7629105, PMID 8640224
   Two genes (SLC12A1 and SLC12A2) encode Na+,K+/2Cl- cotransporters (NKCC2 and NKCC1 respectively). SLC12A1 (Simon DB et al, 1996) is kidney-specific whilst SLC12A2 (Payne JA et al, 1995) is ubiquitously expressed. Two Cl- ions are electroneutrally transported into cells with a Na+ ion and a K+ ion.
11. SLC43A2 (LAT4)-mediated uptake of large neutral amino acids: ligands of SLC43A1 and SLC43A2 [extracellular region] [extracellular region] => ligands of SLC43A1 and SLC43A2 [cytosol] [cytosol]
   catalyst: SLC43A2 [plasma membrane] [plasma membrane]
   Reactome R-HSA-352107, GO:0015171, PMID 15659399
   SLC43A2 (LAT4), associated with the plasma membrane, mediates the uptake of isoleucine, leucine, methionine, phenylalanine, and valine in a biphasic and sodium ion-independent transport process. Northern blotting and in situ hybridization experiments indicate gene expression in kidney and intestine (Bodoy et al. 2005).
12. SLC12A3 cotransports Cl-, Na+ from extracellular region to cytosol: Cl- [extracellular region] [extracellular region] + Na+ [extracellular region] [extracellular region] => Cl- [cytosol] [cytosol] + Na+ [cytosol] [cytosol]
   catalyst: SLC12A3 [plasma membrane] [plasma membrane]
   Reactome R-HSA-426130, GO:0015378, PMID 8812482, PMID 8528245
   The SLC12A3 gene encodes for the Thiazide-sensitive sodium-chloride cotransporter (TSC). TSC mediates sodium and chloride removal from the distal convoluted tubule of the kidney (Mastroianni N et al, 1996). Defects in SLC12A3 are the cause of Gitelman syndrome (GS). GS is an autosomal recessive disorder that allows the kidneys to pass sodium, magnesium, chloride, and potassium into the urine, rather than being reabsorbed into the bloodstream (Simon et al. 1996). This cotransporter is the major target for thiazide-type diuretics, used in the treatment of hypertension, extracellular fluid overload and renal stone disease.
13. SLC34A3 cotransports Pi, 2Na+: Pi [extracellular region] [extracellular region] + 2 Na+ [extracellular region] [extracellular region] => 2 Na+ [cytosol] [cytosol] + Pi [cytosol] [cytosol]
   catalyst: SLC34A3 [plasma membrane] [plasma membrane]
   Reactome R-HSA-427645, GO:0005436, PMID 11880379, PMID 16358214
   SLC34A3 is almost exclusively expressed in the kidney and encodes the Na+/Pi cotransporter NaPi-IIc (Segawa et al. 2002). The protein is located at apical membranes of proximal tubules. It cotransports two Na+ ions with every Pi (electroneutral transport). Defects in SLC34A3 are the cause of hereditary hypophosphatemic rickets with hypercalciuria (HHRH) (Bergwitz et al. 2006).
14. SLC9A6,7 exchange Na+ for H+ across the early endosome membrane: Na+ [cytosol] [cytosol] + H+ [early endosome lumen] [early endosome lumen] => H+ [cytosol] [cytosol] + Na+ [early endosome lumen] [early endosome lumen]
   catalyst: SLC9A6,7 [early endosome membrane] [early endosome membrane]
   Reactome R-HSA-425983, GO:0015385, PMID 11940519, PMID 15522866
   NHE6 (SLC9A6) (Brett CL et al, 2002; Nakamura N et al, 2005) is expressed ubiquitously and thought to play a housekeeping role in pH homeostasis in early endosomes.
15. SLC4A1,2,3 exchanges HCO3- for Cl-: HCO3- [cytosol] [cytosol] + Cl- [extracellular region] [extracellular region] => Cl- [cytosol] [cytosol] + HCO3- [extracellular region] [extracellular region]
   catalyst: SLC4A1,2,3 [plasma membrane] [plasma membrane]
   Reactome R-HSA-425482, GO:0005452, PMID 2594752, PMID 7506871, PMID 8206915, PMID 7530501, PMID 9312167, PMID 3015590
   The proteins responsible for the exchange of Cl- with HCO3- are members of the SLC4 (1-3) and SLC26 (3, 4, 6, 7 and 9) transporter families. The SLC26 members are discussed under the section "Multifunctional anion exchangers".SLC4A1 (Band 3, AE1, anion exchanger 1) was the first bicarbonate transporter gene to be cloned and sequenced (Lux et al. 1989). It is ubiquitous throughout vertebrates and in humans, is present on erythrocytes and the basolateral surfaces of kidney cells. The erythrocyte and kidney forms are different isoforms of the same protein (Kollert-Jons et al. 1993). Variations in erythroid AE1 determine the Diego blood group system (Bruce et al. 1994). A more serious consequence of mutated erythroid AE1 is Hereditary spherocytosis (a disorder leading to haemolytic anaemia) (J
16. SLC25A11 exchanges malate and alpha-ketoglutarate (2-oxoglutarate) across the inner mitochondrial membrane: 2OG [cytosol] [cytosol] + MAL [mitochondrial matrix] [mitochondrial matrix] => 2OG [mitochondrial matrix] [mitochondrial matrix] + MAL [cytosol] [cytosol]
   catalyst: SLC25A11 homodimer [mitochondrial inner membrane] [mitochondrial inner membrane]
   Reactome R-HSA-198440, GO:0015367, PMID 16920706, PMID 8597574, PMID 4687397
   The SLC25A11 transport protein in the inner mitochondrial membrane mediates the reversible exchange of mitochondrial malate (MAL) and cytosolic alpha-ketoglutarate (2OG, 2-oxoglutarate). Qualitative evidence for this process comes from studies of the human protein (Kabe et al. 2006); kinetic details are inferred from studies of rat mitochondria under conditions in which only the one transport protein appears to be active (Sluse et al. 1973). The dimeric state of the transport protein is inferred from studies of its bovine homologue (Bisaccia et al. 1996).
17. SLC7A1 (CAT-1)-mediated uptake of cationic amino acids: L-Arg, L-Lys, L-Orn [extracellular region] [extracellular region] => L-Arg, L-Lys, L-Orn [cytosol] [cytosol]
   catalyst: SLC7A1 [plasma membrane] [plasma membrane]
   Reactome R-HSA-375776, GO:0015171, PMID 18195088, PMID 9174363, PMID 10485994, PMID 12202949
   SLC7A1 mediates the uptake of cationic amino acids across the plasma membranes of non-epithelial cells (Broer 2008; Closs et al. 1997; Furesz et al. 2002; Kamath et al. 1999).
18. SLC38A3-mediated uptake of glutamine, histidine, asparagine, and alanine: ligands of SLC38A3 [extracellular region] [extracellular region] + H+ [cytosol] [cytosol] + 2 Na+ [extracellular region] [extracellular region] => 2 Na+ [cytosol] [cytosol] + H+ [extracellular region] [extracellular region] + ligands of SLC38A3 [cytosol] [cytosol]
   catalyst: SLC38A3 [plasma membrane] [plasma membrane]
   Reactome R-HSA-352174, GO:0015171, PMID 10823827, PMID 11243884
   SLC38A3 (SN1), associated with the plasma membrane, mediates the uptake of glutamine, histidine, and, with lower efficiency, alanine and asparagine. Uptake of one molecule of amino acid is coupled to the uptake of two sodium ions and the export of one H+. Northern blotting experiments indicate gene expression in liver and kidney, and at much lower levels in brain, lung, skeletal muscle, spleen, stomach, testis, kidney, and intestine (Fei et al. 2000; Nakanishi et al. 2001).
19. SLC7A10-mediated uptake of small neutral amino acids: ligands of SLC7A10 [extracellular region] [extracellular region] => ligands of SLC7A10 [cytosol] [cytosol]
   catalyst: SLC7A10:SLC3A2 heterodimer [plasma membrane] [plasma membrane]
   Reactome R-HSA-376200, GO:0015171, PMID 10863037
   SLC7A10, complexed with SLC3A2 in the plasma membrane, mediates the uptake of small neutral amino acids. The process is Na+-independent. As measured by Northern blotting SLC7A10 is widely expressed in the body (Nakauchi et al. 2000).
20. Passive I- efflux mediated by SLC5A8: I- [cytosol] [cytosol] => I- [extracellular region] [extracellular region]
   catalyst: SLC5A8 [plasma membrane] [plasma membrane]
   Reactome R-HSA-429767, GO:0160081, PMID 12107270
   SLC5A8 encodes the apical iodide transporter, AIT (also known as SMCT1). As well as functioning as a Na+-dependent monocarboxylate co-transporter, AIT mediates iodide transport from the thyrocyte into the colloid lumen through the apical membrane (Rodriguez AM et al, 2002). AIT, together with NIS (see previous reaction), mediates iodide transfer from blood to the colloid lumen of thyrocytes.
21. SLC1A5-mediated exchange of glutamine and alanine across the plasma membrane: Na+ [cytosol] [cytosol] + L-Gln [extracellular region] [extracellular region] + L-Ala [cytosol] [cytosol] + Na+ [extracellular region] [extracellular region] => Na+ [cytosol] [cytosol] + L-Gln [cytosol] [cytosol] + L-Ala [extracellular region] [extracellular region] + Na+ [extracellular region] [extracellular region]
   catalyst: SLC1A5 [plasma membrane] [plasma membrane]
   Reactome R-HSA-352385, GO:0015171, PMID 10698697, PMID 8702519
   SLC1A5, associated with the plasma membrane, mediates the exchange of extracellular glutamine for cytosolic alanine (Broer et al. 2000).
22. SLC12A4,5,6,7 cotransport K+, Cl- from cytosol to extracellular region: Cl- [cytosol] [cytosol] + K+ [cytosol] [cytosol] => Cl- [extracellular region] [extracellular region] + K+ [extracellular region] [extracellular region]
   catalyst: SLC12A4,5,6,7 [plasma membrane] [plasma membrane]
   Reactome R-HSA-426155, GO:0015379, PMID 8663127, PMID 12106695, PMID 10600773, PMID 12368912, PMID 10347194
   K+/Cl- cotransport is implicated not only in regulatory volume decrease, but also in transepithelial salt absorption, renal K+ secretion, myocardial K+ loss during ischemia and regulation of neuronal Cl- concentration. Four genes (SLC12A4-7) encode the K+/Cl- cotransporters KCC1-4 respectively. Cotransport of K+ and Cl- is electroneutral with a 1:1 stoichiometry. These cotransporters function as homomultimers or heteromultimers with other K+/Cl- cotransporters.SLC12A4 encodes KCC1 (Gillen CM et al, 1996). KCC1 is ubiquitously expressed, suggesting a housekeeping role in the regulation of cell volume. SLC12A5 encodes KCC2 (Song L et al, 2002). KCC2's expression is restricted to neurons in the CNS and retina. It is thought KCC2 is important for Cl- homeostasis in neurons. SLC12A6 encodes KCC
23. SLC26A3,6 exchange Cl- for HCO3-: HCO3- [cytosol] [cytosol] + Cl- [extracellular region] [extracellular region] => Cl- [cytosol] [cytosol] + HCO3- [extracellular region] [extracellular region]
   catalyst: SLC26A3,6 [plasma membrane] [plasma membrane]
   Reactome R-HSA-427666, GO:0005452, PMID 7683425, PMID 8896562, PMID 11247665, PMID 11834742
   The proteins responsible for the exchange of chloride (Cl-) with bicarbonate (HCO3-) are members of the SLC4 (1-3) and SLC26 (3 and 6) transporter families. SLC4 members are discussed in the section "Bicarbonate transporters".SLC26A3 (Chloride anion exchanger, Down-regulated in adenoma, DRA) is expressed in the mucosa of the colon and helps mediate electrolyte and fluid absorption (Schweinfest et al. 1993). Defects in SLC26A3 cause congenital chloride diarrhea 1 (DIAR1), a disease characterized by watery stools containing an excess of chloride (Hoeglund et al. 1996). SLC26A6 encodes a protein involved in transporting chloride, oxalate, sulfate and bicarbonate (Waldegger et al. 2001). It is ubiquitously expressed, the highest levels present in kidney and pancreas.